Organism: Aspergillus awamori (Black koji mold)

Sub-pathway: L-tryptophan from chorismate
Step 1 of 5: Multifunctional tryptophan biosynthesis protein, gene trpC, UniProt P18483, EC 4.1.3.27, 4.1.1.48, 5.3.1.24
  N-(5-phospho-beta-D-ribosyl)anthranilate = 1-(2-carboxyphenylamino)-1-deoxy-D-ribulose 5-phosphate [RHEA:21540]
  1-(2-carboxyphenylamino)-1-deoxy-D-ribulose 5-phosphate + H(+) = (1S,2R)-1-C-(indol-3-yl)glycerol 3-phosphate + CO2 + H2O [RHEA:23476]
  chorismate + L-glutamine = anthranilate + pyruvate + L-glutamate + H(+) [RHEA:21732]
Step 3 of 5: Multifunctional tryptophan biosynthesis protein, gene trpC, UniProt P18483, EC 4.1.3.27, 4.1.1.48, 5.3.1.24
  N-(5-phospho-beta-D-ribosyl)anthranilate = 1-(2-carboxyphenylamino)-1-deoxy-D-ribulose 5-phosphate [RHEA:21540]
  1-(2-carboxyphenylamino)-1-deoxy-D-ribulose 5-phosphate + H(+) = (1S,2R)-1-C-(indol-3-yl)glycerol 3-phosphate + CO2 + H2O [RHEA:23476]
  chorismate + L-glutamine = anthranilate + pyruvate + L-glutamate + H(+) [RHEA:21732]
Step 4 of 5: Multifunctional tryptophan biosynthesis protein, gene trpC, UniProt P18483, EC 4.1.3.27, 4.1.1.48, 5.3.1.24
  N-(5-phospho-beta-D-ribosyl)anthranilate = 1-(2-carboxyphenylamino)-1-deoxy-D-ribulose 5-phosphate [RHEA:21540]
  1-(2-carboxyphenylamino)-1-deoxy-D-ribulose 5-phosphate + H(+) = (1S,2R)-1-C-(indol-3-yl)glycerol 3-phosphate + CO2 + H2O [RHEA:23476]
  chorismate + L-glutamine = anthranilate + pyruvate + L-glutamate + H(+) [RHEA:21732]
  Function: Trifunctional enzyme bearing the Gln amidotransferase (GATase) domain of anthranilate synthase, indole-glycerolphosphate synthase, and phosphoribosylanthranilate isomerase activities.

Pathway: L-tryptophan biosynthesis (amino-acid biosynthesis) in Aspergillus awamori (Black koji mold).
